Pathway figure: Interplay between FOXO, TOR, and Akt
Paper: Interplay between FOXO, TOR, and Akt. Nissim Hay. Biochim Biophys Acta. ;1813(11):1965-1970. PMC3427795, Figure 1
Automatic matches of the figure's words to Homo sapiens gene names (unchecked): IGF1, AKT3, AKT1, AKT2, PTEN, SESN3, TSC2, TSC1, RHEB, F3, EIF4E

Caption: A. The signaling pathway from Insulin/IGF1 receptor through IRS, PI3K, and Akt in mammalian cells. Akt inhibits FOXO through direct phosphorylation, and indirectly activates mTORC1, which in turn elevates protein synthesis. mTORC1 and its downstream effector, S6K, elicit negative feedback loops to inhibit Akt. When activated FOXO induces the expression of Sestrin 3, which activates AMPK to inhibit mTORC1. FOXO also induces Insulin/IGF1 receptors, IRS2, and Rictor expression to activate Akt (see text for details). B. The signaling pathway from Insulin/IGF1 receptor through IRS, PI3K, and Akt in flies. The mechanisms of FOXO inhibition and mTORC1 activation by Akt are conserved in flies and mammals. In flies, the mechanism of TORC1 inhibition by FOXO through Sestrin and AMPK is conserved. In addition, FOXO elevates the expression of 4E-BP downstream of TORC1, and induces the expression of Insuin/IGF1 receptor to activate Akt (see text for details). C. The signaling pathway from Insulin/IGF1 receptor through PI3K, and Akt in worms. The inhibition of FOXO by Akt is conserved in worms. However, the mechanism of TORC1 activation by Akt is not conserved. Akt can activate TORC1 through inhibition of FOXO because FOXO inhibits the expression of Raptor, which is required for TORC1 activity (see text for details).
